Pathway: L-lysine biosynthesis via DAP pathway
Organism: Alkaliphilus oremlandii (strain OhILAs) (Clostridium oremlandii (strain OhILAs))

Class: Amino-acid biosynthesis

Sub-pathway: (S)-tetrahydrodipicolinate from L-aspartate
Step 3 of 4: 4-hydroxy-tetrahydrodipicolinate synthase, gene dapA (Clos_1163), UniProt A8MF40, EC 4.3.3.7
  L-aspartate 4-semialdehyde + pyruvate = (2S,4S)-4-hydroxy-2,3,4,5-tetrahydrodipicolinate + H2O + H(+) [RHEA:34171]
  Location: Cytoplasm
  Evidence for the pathway: by sequence model
Step 4 of 4: 4-hydroxy-tetrahydrodipicolinate reductase, gene dapB (Clos_1164), UniProt A8MF41, EC 1.17.1.8
  (S)-2,3,4,5-tetrahydrodipicolinate + NAD(+) + H2O = (2S,4S)-4-hydroxy-2,3,4,5-tetrahydrodipicolinate + NADH + H(+) [RHEA:35323]
  (S)-2,3,4,5-tetrahydrodipicolinate + NADP(+) + H2O = (2S,4S)-4-hydroxy-2,3,4,5-tetrahydrodipicolinate + NADPH + H(+) [RHEA:35331]
  Location: Cytoplasm
  Evidence for the pathway: by sequence model

Sub-pathway: DL-2,6-diaminopimelate from LL-2,6-diaminopimelate
Step 1 of 1: Diaminopimelate epimerase, gene dapF (Clos_1420), UniProt A8MH77, EC 5.1.1.7
  (2S,6S)-2,6-diaminopimelate = meso-2,6-diaminopimelate [RHEA:15393]
  Location: Cytoplasm
  Evidence for the pathway: by sequence model
